Relations of Homo sapiens ROCK2 in PhosphoSitePlus, through Pathway Commons

ROCK2 changes the state of LIMK2 [PMID 10652353, 11018042, 11171090, 12034774, 12123613, 12778124 and 12 more]; SLC9A1 [PMID 9707430, 12397581, 25578862, 27555478].
ROCK2 controls phosphorylation of APP [PMID 24305806]; BACE1 [PMID 11278841, 11860271, 15615712, 23312004, 24305806, 28946017 and 1 more]; CNN3 [PMID 20861310, 21983960, 27251275]; DAB2 [PMID 18212344, 20068231, 21712546, 21983960, 23186163, 23312004 and 6 more]; DPYSL2 [PMID 10818093, 21421798, 22443207, 25147500, 29926835, 32019603 and 3 more]; EEF1A1 [PMID 17595531, 19362540, 20068231, 21712546, 23186163, 24405853]; LIMK2 [PMID 10652353, 11018042, 11171090, 12123613, 12778124, 16219803 and 10 more]; MYL2 [PMID 8662509, 8702756, 11307824, 14528298, 19625450, 19764811 and 2 more]; NCF1 [PMID 8089108, 8626435, 10559253, 12056906, 12734380, 15629715 and 30 more]; NFATC1 [PMID 28920922]; PPP1R12A [PMID 8662509, 9354661, 10579722, 11331307, 11384979, 11719507 and 61 more]; PPP1R14A [PMID 11287002, 12144526, 12495628, 12563012, 12604330, 12804574 and 10 more]; PPP1R14B [PMID 10606530, 12144526, 12804574, 16397254, 18212344, 23312004 and 1 more]; SH3GL2 [PMID 16164598]; SLC9A1 [PMID 25578862, 27555478]; SORL1 [PMID 20015111, 21147781]; VIM [PMID 9565595, 14762106, 15676024, 16674116, 18653473, 18669648 and 25 more].